Pathway figure: Aromatic amino acid-containing bacterial small molecules and their proposed mechanisms of action
Paper: Escherichia coli Small Molecule Metabolism at the Host-Microbe Interface. Alexandra Gatsios, et al. Nat Chem Biol. ;17(10):1016-1026. PMC8675634, F2

Caption: a∣ Here we highlight a few of the signaling pathways induced by E. coli tryptophan catabolites. Indole stimulates tight junctions and glucagon-like peptide 1 (GLP-1), respectively, affecting intestinal barrier integrity and glycometabolism homeostasis. An indole concentration gradient in the human gut influences the virulence gene expression in EHEC, with the expression of the LEE pathogenicity island decreasing in the presence of indole. Several tryptophan catabolites act as aryl hydrocarbon receptor (AhR) ligands to influence host immune response. Indole-3-lactic acid (ILA) stimulates the development of CD4+CD8αα+ intraepithelial lymphocytes. b∣ Tryptophan catabolites produced by E. coli that also serve as AhR ligands include indole, indole acetic acid (IAA), and ILA. E. coli also produce the AhR ligands indolokine A4 and indolokine A5, which are formed from indole-3-pyruvic acid (I3P) and L-cysteine, and resemble the potent AhR agonist 2-(1′H-indole-3′-carbonyl)-thiazole-4-carboxylic acid methyl ester (ITE). c∣ The tryptophan derivative 3-(4-hydroxyphenyl)pyruvate (4-HPPA) reacts with 7,8 dihydropterin, a degradation product of the folate/monapterin pathway, to form a molecular family termed the colipterins.
